# juvenile hormone-III synthase
KEGG ortholog K22546
Symbol: FAMT
EC: 2.1.1.325

[Functional classification]
KEGG Orthology (KO) > Not Included in Pathway or Brite > Unclassified: metabolism > Enzymes with EC numbers
Enzymes > 2. Transferases > 2.1  Transferring one-carbon groups > 2.1.1  Methyltransferases > 2.1.1.325  juvenile hormone-III synthase

[Genes in model organisms]
Arabidopsis thaliana (thale cress): AT3G44840, FAMT, AT3G44870

[Cross-references]
GO: 0035049

[References]
Yang Y et al. An Arabidopsis thaliana methyltransferase capable of methylating farnesoic acid. Arch Biochem Biophys 448:123-32 (2006) PMID:16165084
